20,21-diprenylterpendole I (cpd35047) in ModelSEED biochemistry

formula C37H51NO5, charge 0, mass 589.814; SMILES CC(C)=CCc1ccc2[nH]c3c(c2c1CC=C(C)C)C[C@@H]1CC[C@@]2(O)C45OC4C(O)[C@@H](C(C)(C)O)O[C@H]5CC[C@]2(C)[C@@]31C; InChIKey HLCKUKPXCBHDAV-UYJLGJPISA-N

MetaCyc CPD-17199

Formed in:
- 2 DMAPP + terpendole I => 2 PPi + 20,21-diprenylterpendole I (rxn47343)
Consumed in:
- 3 O2 + 3 Reduced flavin + 20,21-diprenylterpendole I <=> 4 H2O + 3 H+ + 3 Flavin + lolitriol (rxn46673)